NKX6-1 (Homo sapiens): relations recorded in Comparative Toxicogenomics Database
Gene-to-gene relations here were derived automatically, often by joining two papers through a shared chemical. They need not mean that one gene acts on the other.

NKX6-1 changes the state of INS [PMID 18347054].
NKX6-1 is affected by FR900359 [PMID 37730182]; Resveratrol [PMID 23557933]; aflatoxin B1 [PMID 27153756, 28458013]; arsenite(3-) [PMID 23974009]; benzo[a]pyrene [PMID 27901495]; bisphenol A [PMID 31601247]; cisplatin [PMID 27392435]; kojic acid [PMID 16595896]; valproic acid [PMID 29154799].